Double-stranded DNA
KEGG compound C00434

## Properties
* Formula: C10H17O8PR2(C5H8O5PR)n. C10H17O7PR2(C5H8O6PR)n

## Pathways
* Systemic lupus erythematosus (map05322)

## Cross-references
* PubChem: 3723
